Signalling induced by adhesion molecules inside the host cell
Adhesion molecules facilitate host-pathogen interaction & mediate Mycobacterium tuberculosis pathogenesis. Durga Bisht, et al. Indian J Med Res. 2019 Jul;150(1):23-32. PMC6798602, Fig. 2

Schematic representation of signalling induced by adhesion molecules inside the host cell. Glyceraldehyde 3-phosphate dehydrogenase (GAPDH) binding to fibrinogen (Fn) on the host cell induces the uptake of iron which is to be acquired by the host cell for its own use. Cpn60.2 binding to CD43 induces interferon-γ (IFN-γ) production and also leads to actin reorganization. Adhesion of fibronectin-binding protein (FnBP) to fibronectin stimulates FAK/Src kinase which also leads to actin reorganization and also recruits tryptophan aspartate containing coat protein to early phagosome and prevents its fusion with lysosome. It also triggers calcium upregulation. Malate synthase binding with fibronectin or laminin has been shown. It mainly helps bacteria to survive under hypoxic conditions inside the host cell. Antigen-85 complex binding with fibronectin/elastin induces interferon-γ (IFN-γ) which indicates that it also participates in host cell signalling mechanism. Binding of lipoarabinomannan to C-type lectin/DC-SIGN stimulates Akt protein which phosphorylates Bad protein, and hence, the intrinsic apoptotic pathway is blocked. Mycobacterium tuberculosis pili binding to laminin promotes strong adhesion activity; 19 kDa protein binds with mannose receptor and blocks human leukocyte antigen-antigen D-related (HLA-DR) protein present on major histocompatibility complex II (MHC-II) and leads to delayed antigen presentation. Heparin-binding haemagglutinin binds to heparin present on host cell and triggers mycobacterial dissemination which is important for its survival inside the host cell.
